Resolvins: Natural Agonists for Resolution of Pulmonary Inflammation.
Resolvins: Natural Agonists for Resolution of Pulmonary Inflammation. Mohib Uddin, et al. Prog Lipid Res. ;50(1):75-88. PMC3012139, F1

Recently, additional classes of pro-resolution mediators derived from DHA have also been identified in resolving inflammatory exudates that display protective bioactivities, namely protectins and maresins (named for macrophage mediators in resolving inflammation) [,]. DHA-derived mediators are enzymatically generated via a LOX-initiated pathway [–]. At sites of inflammation, DHA is rapidly converted by LOX activity to 17S- hydroperoxy-DHA and via an epoxide containing intermediate to protectins, such as PD1 (10R,17S-dihydroxy-docosa-4Z,7Z,11E,13E,15Z,19Z-hexaenoic acid) [] (for detailed reviews, see refs [,]). DHA can be delivered during the early stages of an acute inflammatory response in albumin-rich edematous fluid []. It is noteworthy that the cellular components of the airway mucosa are enriched with DHA [] and both 17S-hydroxy-DHA and PD1 are generated in human airways []. Of interest, PD1 levels decrease during acute exacerbations of asthma and the bronchoprotective actions of PD1 have recently been demonstrated in a murine model of allergic asthma in vivo []. Using ovalbumin-sensitized mice, PD1 (2 – 200 ng) given by the intravenous route to sensitized mice prior to aeroallergen challenge markedly suppressed bronchial hyperresponsiveness, mucus secretion, pulmonary eosinophil accumulation and proinflammatory cytokine and lipid mediator release. PD1 also elicited a pro-resolving effect on established pulmonary inflammation when given after allergen challenge, leading to significantly expedited resolution of allergic airway inflammation []. The pro-resolving actions of maresins have recently been demonstrated during the resolution of murine peritonitis in vivo [] and have not yet been examined in the context of pulmonary inflammation. Thus, these findings are consistent with the ability of these ω-3 PUFA-derived mediators to act as natural agonists for the resolution of pulmonary inflammation ().

Text mining of the figure suggests these Homo sapiens genes: LPAR4, CXCL2, CXCL3, CXCL12, CXCL10, CXCL9, CXCL14, CXCL5, CXCL6, PF4, CXCL8, CXCL13, CXCL11, PPBP, CXCL1
